Pathway figure: Role of PIN2 and phosphorylation in root nitrate responses
Paper: Nitrate triggered phosphoproteome changes and a PIN2 phosphosite modulating root system architecture. Andrea Vega, et al. EMBO Rep. 2021 Sep 6;22(9):e51813. PMC8447600, F9

Caption: Nitrate treatments increase cytosolic calcium levels which interact with calcium‐binding proteins such as kinases in the nitrate signaling pathway. Kinases phosphorylate protein targets such as transcription factors that can mediate changes in gene expression in response to nitrate treatments. Nitrate can also cause dephosphorylation of specific proteins. We showed nitrate treatments promote PIN2 dephosphorylation at S439 which impact membrane localization and polarity of the PIN2 protein. This post‐translational regulatory mechanism is important for modulation of primary root growth and lateral root density in response to nitrate treatments. Arrows and bar‐headed solid lines represent activation or inhibition in response to nitrate, respectively. Dashed arrows indicate proposed connections. A working model (depicted in synopsis image) was constructed with the BioRender.com software.
